JAK3: pathway-derived functional interactions
Reactome functional interaction network. Organism: Homo sapiens.

JAK3 acts on [activation, catalysis, same complex, shared input] STAT1, STAT3, STAT5A, STAT5B.
JAK3 acts on [activation, catalysis] HRAS, KRAS, NRAS.
JAK3 acts on [activation, same complex, shared input] PIK3CA, PIK3R1.
JAK3 acts on [activation, same reaction] MAP2K1, MAP2K2.
JAK3 acts on [activation] AKT1, CBL, ETS1, IKZF3, MAPK11, MAPK14, MAPK8, MAPK9, PRKCB, PRKCE, PRKCZ, SGMS1, SMPD1, UGCG.
JAK3 acts on [catalysis, same complex, shared input] STAT4.
JAK3 acts on and is acted on by [activation, catalysis, same complex, shared input] PTPN6.
JAK3 acts on and is acted on by [activation] RHOA.
JAK3 acts on and is inhibited (-) by [activation, inhibition, same complex, same reaction] SOCS1.
JAK3 acts on and is inhibited (-) by [activation, inhibition, same complex, shared input] DOK2.
JAK3 acts on and is inhibited (-) by [activation, inhibition, same reaction] SOCS3.
JAK3 inhibits (-) [inhibition, same complex, same reaction, shared input] IL2RG.
JAK3 inhibits (-) [inhibition, same complex, shared input] IL2, IL2RA.
JAK3 is acted on by [activation] PTPN2.
JAK3 is functionally linked, without direction, to [activation, catalysis, inhibition, same complex, shared input] STAT6.
JAK3 is functionally linked, without direction, to [same complex, same reaction, shared input] CD40LG, IL4, IL4R.
JAK3 is functionally linked, without direction, to [same complex, shared input] ALK, ALKAL2, FES, FYN, GAB2, GRB2, IL15, IL15RA, IL21, IL21R, IL7, IL7R, IL9, IL9R, INPP5D, INPPL1, IRS1, IRS2, JAK2, MAPK1, MAPK3, PIK3CB, PIK3CD, PTK2B, PTPN11, SHC1, SOS1, STAM, STAM2, SYK.
JAK3 is functionally linked, without direction, to [same complex] CD40.
JAK3 is functionally linked, without direction, to [same reaction] CISH, RAF1.
JAK3 is inhibited by (-) [inhibition, same complex, same reaction, shared input] JAK1.
JAK3 is inhibited by (-) [inhibition, same complex, shared input] IL2RB, LCK.
JAK3 is inhibited by (-) [inhibition] RASA1, SOCS5.